Regulation of hypoxia-inducible factor-1A (HIF-1A) and drug interventions currently in use
Understanding the Natural Biology of Kidney Cancer: Implications for Targeted Cancer Therapy. Tobias Klatte, et al. Rev Urol. 2007 Spring;9(2):47-56. PMC1892626, Figure 3

Regulation of hypoxia-inducible factor-1α (HIF-1α) and drug interventions currently in use. Activation of receptor tyrosine kinase (RTK), such as Rous Sarcoma oncogene (SRC) and the human epidermal growth factor receptor 2 (HER2), insulinlike growth factor (IGF), and epidermal growth factor (EGF) receptors, stimulate the PI3K-AKT-mTOR pathway. These pathways lead to the phosphorylation of S6 kinase and 4E-BP1. S6 kinase and 4E-BP1 lead to the translation of HIF-1α messenger RNA (mRNA). The hypoxia-induced pathway is linked to the VHL dysfunction in renal cell carcinoma (RCC). HIF regulates the expression of an array of genes that encode proteins regulating angiogenesis, pH, metastatic spread, tumor growth, and glucose transport. The drugs currently preferred for the targeted treatment of metastatic RCC are depicted here. ATP, adenosine triphosphate; EGFR, EGF receptor; mTOR, mammalian target of rapamycin; PDGF, platelet-derived growth factor; PDGFR, PDGF receptor; PI3K, phosphoinositide 3-kinase, TGF-α, transforming growth factor-α; VEGF, vascular endothelial growth factor; VEGFR, VEGF receptor.

Possible Homo sapiens genes, matched automatically to the figure's text: PTEN, MTOR, VHL, CXCR4, EGFR
